Pathway figure: Proposed mechanisms of ALDH2*2 to induce atrial fibrillation
Paper: ALDH2 deficiency induces atrial fibrillation through dysregulated cardiac sodium channel and mitochondrial bioenergetics: a multi-omics analysis. Yu-Feng Hu, et al. Biochim Biophys Acta Mol Basis Dis. ;1867(5):166088-166088. PMC8168427, F7
Candidate Homo sapiens genes, from OCR of the figure and alias matching: ALDH2, ALDH1A1, ALDH1A2
Candidate Mus musculus genes, from OCR of the figure and alias matching: Aldh2, Aldh1a1, Aldh1a2

Caption: (a) ALDH1A1 and ALDH1A2 play a main role of retinoic acid biosynthesis and oxidize retinaldehyde to RA. These two enzymes could also metabolize aldehydes, but their contribution is minimal as ALDH2*1 genotype metabolizes aldehydes in the most efficient way. (b) ALDH2*2 is associated with decreased catalytic activity, and therefore, accumulation of toxic aldehydes would induce mitochondrial dysfunction, including dysregulated bioenergetics (reduced fatty acid β-oxidation and adenosine triphosphate synthesis), and increased oxidative stress (4HNE and MDA). In addition, an mitochondria-independent pathway induces electrical remodeling and AF through the suppression of SCN5A expressions. The accumulation of toxic aldehydes would compete retinaldehyde for catalytic activity of ALDH1A1 and ALDH1A2 (competitive inhibition). Therefore, the levels of RA and related RA/RAR pathway are further downregulated, which is accompanied by decreased transcriptional activity of SCN5A. The concurrence of dysregulated SCN5A channel and mitochondrial bioenergetics contributes to AF attack.
